Smarca1 (MGI:MGI:1935127)
Organism: Mus musculus
Type: Gene Ontology causal activity model

Annotated activities:
- Smarca1 has ATP-dependent chromatin remodeler activity [sequence orthology: GO_REF:0000008]
- Smarca1 has chromatin binding; input Foxg1; occurs in nucleus [direct assay: PMID 22516202]
- Smarca1 acts causally upstream of or within regulation of neural precursor cell proliferation [mutant phenotype: PMID 22516202]
- Smarca1 acts causally upstream of or within regulation of DNA-templated transcription [author statement supported by traceable reference: PMID 11980720]
- Smarca1 acts causally upstream of or within brain development (results in development of brain) [mutant phenotype: PMID 22516202]
Other statements:
- Smarca1 (contributes to ATP-dependent chromatin remodeler activity) [sequence orthology: GO_REF:0000008]
- Smarca1 (located in chromatin) [direct assay: PMID 22516202]
- Smarca1 (part of CERF complex) [sequence orthology: GO_REF:0000008]